Proposed model for the integration of anti-proliferative genomic and nongenomic 1,25D pathways via MAPK cross-talk through a classic VDR in human osteosarcoma cells
1α,25-dihydroxyvitamin D3 antiproliferative actions involve vitamin D receptor-mediated activation of MAPK pathways and AP-1/p21waf1 upregulation in human osteosarcoma. Wei Wu, et al. Cancer Lett. ;254(1):75-86. PMC2760385, Fig. 6

Proposed model for the integration of anti-proliferative genomic and nongenomic 1,25D pathways via MAPK cross-talk through a classic VDR in human osteosarcoma cells. Shortly after arrival at the cell surface, 1,25D hormone interacts with a VDR protein localized at the cytoplasm in close proximity to the plasma membrane that triggers nongenomic effects of the steroid. Cytoplasmic 1,25D/VDR complex rapidly (transient pathway) activates a JNK MAP kinase, on one hand, and upregulates c-Fos expression via a MEK1/MEK2/ERK pathway, on the other. Only under sustained presence of hormone, phosphorylated c-Jun, a downstream product of JNK activation, dimerizes with c-Fos at the cell nucleus, and the complex binds to an AP-1 site upstream the p21waf1 gene involved in the control of cell cycle progression. In addition, under continuous presence of hormone and according to traditional genomic pathways, 1,25D/VDR complex translocates to the cell nucleus and binds to a vitamin D response element (VDRE) upstream of the p21 gene. As a result of this genomic and nongenomic cross-talk, the cdk inhibitor p21 is expressed leading to cell cycle arrest and decreased cell proliferation in a time frame of days. As seen from our results, a classic VDR is required for nongenomic activation of MAPK signaling.
